Beta-ketoadipyl-CoA thiolase (paaJ, PA0228); also called 3-oxoadipyl-CoA thiolase

Organism: Pseudomonas aeruginosa PAO1
General function: Involved in transferase activity, transferring acyl groups other than amino-acyl groups
Specific function: Catalyzes thiolytic cleavage of beta-ketoadipyl-CoA to succinyl-CoA and acetyl-CoA

Pathways:
Benzoate degradation via hydroxylation (pae00362); Microbial metabolism in diverse environments (pae01120); Phenylalanine metabolism (pae00360)

Metabolites:
2,3-dehydroadipyl-CoA; 3-Oxo-5,6-dehydrosuberyl-CoA; 3-Oxoadipyl-CoA; 5-Carboxy-2-pentenoyl-CoA; Acetyl-CoA; Coenzyme A; Succinyl-CoA

Gene Ontology:
Function: catalytic activity; transferase activity; transferase activity, transferring acyl groups; transferase activity, transferring acyl groups other than amino-acyl groups
Process: catechol catabolic process; catechol metabolic process; cellular aromatic compound metabolic process; cellular metabolic process; metabolic process; phenol metabolic process; protocatechuate catabolic process